EC 2.4.1.25: 4-alpha-glucanotransferase

Other names: D-enzyme; dextrin glycosyltransferase; disproportionating enzyme; oligo-1,4-1,4-glucantransferase
Class: Transferases (EC 2.-.-.-) > Glycosyltransferases (EC 2.4.-.-) > Hexosyltransferases (EC 2.4.1.-)
Reaction catalysed:
- Transfers a segment of a (1->4)-alpha-D-glucan to a new position in an acceptor, which may be glucose or a (1->4)-alpha-D-glucan
Comments:
- An enzymic activity of this nature forms part of the mammalian and Saccharomyces cerevisiae glycogen branching system (see EC 3.2.1.33).
- Formerly EC 2.4.1.3.
Cofactors recorded on its proteins: Ca(2+) (7)

Swiss-Prot proteins (35 in 30 organisms):
- Aquifex aeolicus (strain VF5): malQ (O66937)
- Arabidopsis thaliana (Mouse-ear cress): DPE1 (Q9LV91), DPE2 (Q8RXD9)
- Aspergillus niger (strain ATCC MYA-4892 / CBS 513.88 / FGSC A1513): agtA (A2QTS4), agtB (A2QYT9)
- Canis lupus familiaris (Dog) (Canis familiaris): AGL (Q2PQH8)
- Chlamydia caviae (strain ATCC VR-813 / DSM 19441 / 03DC25 / GPIC) (Chlamydophila caviae): malQ (O34022)
- Chlamydia muridarum (strain MoPn / Nigg): malQ (Q9PKU9)
- Chlamydia pneumoniae (Chlamydophila pneumoniae): malQ (Q9Z8L2)
- Chlamydia trachomatis serovar D (strain ATCC VR-885 / DSM 19411 / UW-3/Cx): malQ (O84089)
- Clostridium butyricum: malQ (Q59266)
- Equus caballus (Horse): AGL (A8BQB4)
- Escherichia coli (strain K12): malQ (P15977)
- Haemophilus influenzae (strain ATCC 51907 / DSM 11121 / KW20 / Rd): malQ (P45176)
- Homo sapiens (Human): AGL (P35573)
- Mycobacterium bovis (strain ATCC BAA-935 / AF2122/97): malQ (P65337)
- Mycobacterium tuberculosis (strain ATCC 25618 / H37Rv): malQ (P9WK23)
- Mycobacterium tuberculosis (strain CDC 1551 / Oshkosh): malQ (P9WK22)
- Oryctolagus cuniculus (Rabbit): AGL (P35574)
- Oryza sativa subsp. japonica (Rice): DPE1 (Q8LI30), DPE2 (Q69Q02)
- Saccharomyces cerevisiae (strain ATCC 204508 / S288c) (Baker's yeast): GDB1 (Q06625)
- Schizosaccharomyces pombe (strain 972 / ATCC 24843) (Fission yeast): aah1 (O74922), aah2 (Q09840), aah3 (Q9Y7S9)
- Solanum tuberosum (Potato): DPEP (Q06801)
- Streptococcus pneumoniae (strain ATCC BAA-255 / R6): malQ (P0A3Q1)
- Streptococcus pneumoniae serotype 4 (strain ATCC BAA-334 / TIGR4): malQ (P0A3Q0)
- Synechocystis sp. (strain ATCC 27184 / PCC 6803 / Kazusa): malQ (P72785)
- Thermococcus kodakarensis (strain ATCC BAA-918 / JCM 12380 / KOD1) (Pyrococcus kodakaraensis (strain KOD1)): TK1809 (O32450)
- Thermococcus litoralis (strain ATCC 51850 / DSM 5473 / JCM 8560 / NS-C): jgt (O32462)
- Thermotoga maritima (strain ATCC 43589 / DSM 3109 / JCM 10099 / NBRC 100826 / MSB8): mgtA (P80099)
- Thermotoga neapolitana: mgtA (O86956)
- Thermus thermophilus: malQ (O87172)
- Trichomonas vaginalis (strain ATCC PRA-98 / G3): TVAG_330630 (A2F4M9)
